Polytef (USAN)
KEGG drug D08974

Properties
* Formula: (C2F4)n

Efficacy
* Prosthetic aid (artificial vessels, orbital floor implant)

Comment
* Same as: C19507

Cross-references
* CAS: 9002-84-0
* PubChem: 96025657
* NIKKAJI: J203.580D
